Pathway figure: Working model for the signal transduction pathways that regulate the expression of the Elip genes in Arabidopsis seedlings
Paper: Dissection of the Light Signal Transduction Pathways Regulating the Two Early Light-Induced Protein Genes in Arabidopsis. Orit Harari-Steinberg, et al. Plant Physiol. 2001 Nov;127(3):986-997. PMC129269, F7

Caption: Working model for the signal transduction pathways that regulate the expression of the Elip genes in Arabidopsis seedlings. Different light qualities are sensed by at least three different photoreceptors, PhyA, PhyB, and a novel blue-light receptor, to initiate a signal transduction cascade that abolishes the repressory action of the CSN, leading to the expression of both Elip1 and Elip2. The expression of Elip1 is positively effected by HY5, whereas other transcription factors regulate Elip2. Heat shock stimulates the expression of Elip through an independent signaling pathway.
